A biochemical reaction

Equation
ATP + 3-Hydroxy-4-methylanthranilate <=> Diphosphate + (3-Hydroxy-4-methylanthranilyl)adenylate

Compounds
* ATP (C00002, C10H16N5O13P3)
* Diphosphate (C00013, H4P2O7)
* 3-Hydroxy-4-methylanthranilate (C03986, C8H9NO3)
* (3-Hydroxy-4-methylanthranilyl)adenylate (C21460, C18H21N6O9P)

Substrate-product pairs
* 3-Hydroxy-4-methylanthranilate / (3-Hydroxy-4-methylanthranilyl)adenylate (RC00043)

Name of this reaction: ATP:3-hydroxy-4-methylanthranilate adenylyltransferase
KEGG reaction R11554

Enzymes
* 3-hydroxy-4-methylanthranilate adenylyltransferase (EC 2.7.7.97)

Orthologs
* 3-hydroxy-4-methylanthranilate adenylyltransferase (acmA, sibE, K21284)

Cross-references
* RHEA: 24983
